Key player in the pathogenesis of environmental influence of systemic lupus erythematosus: Aryl hydrocarbon receptor
The key player in the pathogenesis of environmental influence of systemic lupus erythematosus: Aryl hydrocarbon receptor. Jingwen Wu, et al. Front Immunol. 2022;13:965941. PMC9468923, F4

mTOR, an important molecule involved in the development of SLE by AhR. In this figure, we only show the possible association between themTOR and AhR pathways and their effects on SLE. AhR can reduce acetyl coenzyme A levels and thus have an effect onmTORC1-induced glycolysis. mTORC1-induced glycolysis is also inhibited by PP2A, which has a negative crosstalk with mTORC1 and is a regulator of AhR. AMP-activated protein kinase (AMPK) is regulated by ATP/ADP or AMP/ATP ratio in the cell. Activated AMPK inhibits the activity of mTORC1 (). AMPK is also regulated by AhR-driven degradation of Synphilin-1, which can reduce AMPK production (). So PP2A and AMPK may be importantmolecules linking mTOR to AhR. PI3K/Akt/mTOR pathway is one of the upstream pathways regulating mTOR, and AhR enhances the activation of PI3K/Akt/mTOR signaling pathway, thus promoting cell survival. Kyn itself has a powerful pro-inflammatory effect and can induce SLE development by activating AhR. Moreover, Kyn activation ofmTOR is also involved in the development of SLE, a process accompanied by production of cytokines such as IL-4, IL-17, IFN-γ, and increased T-cell metabolism. Treatment with NAC inhibits mTOR activation and significantly reduces Kyn levels in SLE patients. PP2A, protein phosphatase 2A; AMPK, AMP-activated protein kinase; PI3K, phosphatidylinositol-3-kinase; Akt, autologous tumor killing; NAC, N-acetylcysteine.
